Organism: Latilactobacillus sakei subsp. sakei (strain 23K) (Lactobacillus sakei subsp. sakei)

Member: Thymidylate synthase, gene thyA (LCA_1001), UniProt Q38WX8, EC 2.1.1.45
  dUMP + (6R)-5,10-methylene-5,6,7,8-tetrahydrofolate = 7,8-dihydrofolate + dTMP [RHEA:12104]
  Location: Cytoplasm
  Function: Catalyzes the reductive methylation of 2'-deoxyuridine-5'-monophosphate (dUMP) to 2'-deoxythymidine-5'-monophosphate (dTMP) while utilizing 5,10-methylenetetrahydrofolate (mTHF) as the methyl donor and reductant in the reaction, yielding dihydrofolate (DHF) as a by-product. This enzymatic reaction provides an intracellular de novo source of dTMP, an essential precursor for DNA biosynthesis.
  Evidence for the pathway: by sequence model

Pathway: dTTP biosynthesis (pyrimidine metabolism) in Latilactobacillus sakei subsp. sakei (strain 23K) (Lactobacillus sakei subsp. sakei).
